Amphetamine (part 2 of 2)
Rattus norvegicus, Comparative Toxicogenomics Database, MeSH D000661

- Penk (PMID 12850537)
- Ptn (PMID 15862925)
- Suv39h1 (PMID 18632938)
- Tac1 (PMID 15033416)
- Trex1 (PMID 20298760)

Amphetamine results in increased expression of protein:
- Cacna1c, Dusp1 (PMID 15329393)
- Creb1, Prkar2a (PMID 16896163)
- Arc (PMID 14596895)
- Asic1 (PMID 20566346)
- Cartpt (PMID 25825358)
- Crhr2 (PMID 18585412)
- Fgf2 (PMID 16338078)
- Fos (PMID 10904129)
- Gad1 (PMID 14725721)
- Gfap (PMID 15183010)
- Gja1 (PMID 15194466)
- Grin2b (PMID 20422365)
- Jun (PMID 8298093)
- Trex1 (PMID 20298760)

Amphetamine results in decreased expression of protein:
- Ctnnb1, Gsk3a, Gsk3b (PMID 16144542)
- Drd1, Drd2 (PMID 19145071)
- Drd3 (PMID 12711089)
- Grin2b (PMID 19349975)
- Npy (PMID 12005258)
- Th (PMID 12468030)

Amphetamine affects the expression of mRNA:
- Calm1, Calm2, Calm3 (PMID 10854758)
- Prkcb, Prkcg, Prkcz (PMID 16101753)
- Egr1 (PMID 15496936)

Amphetamine results in increased phosphorylation of protein:
- CREBA, Elk1, Mapk1, Mapk3 (PMID 12060798)
- Grin1 (PMID 14622123)
- Jun (PMID 15194466)

Amphetamine affects the expression of protein:
- Crh (PMID 15238432)
- Fgf2 (PMID 10854759)
- Npy (PMID 16896163)
- Ntf3 (PMID 17512948)
- Pvalb (PMID 12468030)

Amphetamine results in increased activity of protein:
- Casp2, Casp3, Casp9 (PMID 16638611)
- Drd2 (PMID 7861147)

Amphetamine affects the localization of protein:
- Asic2 (PMID 20566346)
- Grin2b (PMID 19349975)

Amphetamine results in decreased activity of protein:
- Ckb (PMID 18191157)
- Drd1 (PMID 16554467)

Amphetamine affects the activity of protein:
- Creb1 (PMID 17878407)

Amphetamine affects the phosphorylation of protein:
- Creb1 (PMID 17878407)

Amphetamine results in increased expression of protein alternative form:
- Fosb (PMID 15926929)

Amphetamine affects the expression of mRNA alternative form:
- Gria2 (PMID 15784965)

Interactions in context:
- NPY mutant form promotes the reaction [Amphetamine results in increased expression of CARTPT mRNA] (PMID 25825358)
- S-ethyl glutathione inhibits the reaction [Amphetamine results in decreased expression of CARTPT protein] (PMID 25825358)
- S-ethyl glutathione inhibits the reaction [Amphetamine results in increased expression of CARTPT mRNA] (PMID 25825358)
- [muscarinic toxin 7 binds to and results in decreased activity of CHRM1 protein] inhibits the reaction [Amphetamine results in increased abundance of Nitric Oxide] (PMID 18991861)
- [muscarinic toxin 7 binds to and results in decreased activity of CHRM1 protein] inhibits the reaction [Amphetamine results in increased oxidation of Lipids] (PMID 18991861)
- COMT protein affects the reaction [Amphetamine results in increased abundance of Dopamine] (PMID 14574438)
- Amphetamine affects the reaction [Haloperidol results in increased activity of CREB1 protein modified form] (PMID 12125044)
- CREB1 protein affects the susceptibility to Amphetamine (PMID 16896163)
- KN 62 inhibits the reaction [Amphetamine results in increased phosphorylation of CREB1 protein] (PMID 14622123)
- KN 62 inhibits the reaction [Amphetamine results in increased phosphorylation of CREBA protein] (PMID 12060798)
- DBN1 protein affects the susceptibility to Amphetamine (PMID 15140563)
- [A 68930 binds to and results in increased activity of DRD1 protein] which affects the susceptibility to Amphetamine (PMID 14960337)
- [dihydrexidine binds to and results in increased activity of DRD1 protein] which affects the susceptibility to Amphetamine (PMID 14960337)
- [SCH 23390 binds to and results in decreased activity of DRD1 protein] which results in decreased susceptibility to Amphetamine (PMID 19733155)
- Amphetamine inhibits the reaction [Spiperone binds to DRD2 protein] (PMID 2018630)
- DRD3 protein results in increased susceptibility to Amphetamine (PMID 12711089)
- [A 68930 binds to and results in increased activity of DRD5 protein] which affects the susceptibility to Amphetamine (PMID 14960337)
- [dihydrexidine binds to and results in increased activity of DRD5 protein] which affects the susceptibility to Amphetamine (PMID 14960337)
- Methylphenidate promotes the reaction [Amphetamine results in increased expression of EGR1 mRNA] (PMID 20020108)
- KN 62 inhibits the reaction [Amphetamine results in increased phosphorylation of ELK1 protein] (PMID 12060798)
- 1-(quinoxalin-6-ylcarbonyl)piperidine promotes the reaction [Amphetamine results in increased expression of FOS mRNA] (PMID 15447667)
- 6-methyl-2-(phenylethynyl)pyridine inhibits the reaction [Amphetamine results in increased expression of FOS mRNA] (PMID 15010207)
- Amphetamine promotes the reaction [FOSB protein alternative form binds to FOS promoter] (PMID 18632938)
- Amphetamine promotes the reaction [HDAC1 protein binds to FOS promoter] (PMID 18632938)
- Butyric Acid inhibits the reaction [Amphetamine results in decreased expression of FOS mRNA] (PMID 18632938)
- eticlopride inhibits the reaction [Amphetamine results in increased expression of FOS protein] (PMID 8864302)
- FOSB protein alternative form inhibits the reaction [Amphetamine results in increased expression of FOS mRNA] (PMID 18632938)
- FOS protein promotes the reaction [Amphetamine results in decreased expression of NPY mRNA] (PMID 16084549)
- FOS protein promotes the reaction [Amphetamine results in increased expression of SOD1 mRNA] (PMID 16084549)
- GDNF protein inhibits the reaction [Oxidopamine inhibits the reaction [Amphetamine results in increased expression of FOS protein]] (PMID 11031079)
- GRM5 protein promotes the reaction [Amphetamine results in increased expression of FOS mRNA] (PMID 15010207)
- lead acetate affects the reaction [Amphetamine results in increased expression of FOS protein] (PMID 15111640)
- Oxidopamine inhibits the reaction [Amphetamine results in increased expression of FOS protein] (PMID 11031079)
- Prazosin inhibits the reaction [Amphetamine results in increased expression of FOS protein] (PMID 12955385)
- Reserpine promotes the reaction [Amphetamine results in increased expression of FOS protein] (PMID 2118661)
- SCH 23390 inhibits the reaction [Amphetamine results in increased expression of FOS protein] (PMID 2118661, 8864302)
- SL 327 inhibits the reaction [Amphetamine results in increased expression of FOS mRNA] (PMID 15447667)
- Amphetamine affects the reaction [Haloperidol results in increased expression of FOSL1 protein] (PMID 12125044)
- Amphetamine inhibits the reaction [3-acetylpyridine results in increased expression of GAD1 mRNA] (PMID 8774452)
- Propranolol inhibits the reaction [Amphetamine inhibits the reaction [3-acetylpyridine results in increased expression of GAD1 mRNA]] (PMID 8774452)
- GDNF protein affects the susceptibility to Amphetamine (PMID 15269253)
- GDNF protein affects the susceptibility to [Oxidopamine co-treated with Amphetamine] (PMID 11031079)
- MAPK8 protein promotes the reaction [Amphetamine results in increased expression of GJA1 protein] (PMID 15194466)
- pyrazolanthrone inhibits the reaction [Amphetamine results in increased expression of GJA1 protein] (PMID 15194466)
- GRIN2B protein results in decreased susceptibility to Amphetamine (PMID 19349975)
- rhyncophylline inhibits the reaction [Amphetamine results in increased expression of GRIN2B mRNA] (PMID 20422365)
- rhyncophylline inhibits the reaction [Amphetamine results in increased expression of GRIN2B protein] (PMID 20422365)
- Amphetamine promotes the reaction [[2-chloro-5-hydroxyphenylglycine binds to and results in increased activity of GRM5 protein] which results in increased hydrolysis of Phosphatidylinositols] (PMID 14556238)
- [1-(2-methylbenzoxazol-6-yl)-3-(1,5)naphthyridin-4-yl urea binds to and results in decreased activity of HCRTR1 protein] inhibits the reaction [Amphetamine results in increased secretion of Dopamine] (PMID 19737591)
- HTR1B protein results in increased susceptibility to Amphetamine (PMID 19817843)
- JUN protein promotes the reaction [Amphetamine results in decreased expression of NPY mRNA] (PMID 16084549)
- JUN protein promotes the reaction [Amphetamine results in increased expression of SOD1 mRNA] (PMID 16084549)
- JUN protein results in decreased susceptibility to Amphetamine (PMID 16084549)
- pyrazolanthrone inhibits the reaction [Amphetamine results in increased phosphorylation of JUN protein] (PMID 15194466)
- KCNA1 protein affects the reaction [Amphetamine results in increased secretion of Dopamine] (PMID 12700677)
- Diltiazem affects the reaction [Amphetamine results in increased phosphorylation of MAPK1 protein] (PMID 15329393)
- KN 62 inhibits the reaction [Amphetamine results in increased phosphorylation of MAPK1 protein] (PMID 12060798)
- Diltiazem affects the reaction [Amphetamine results in increased phosphorylation of MAPK3 protein] (PMID 15329393)
- KN 62 inhibits the reaction [Amphetamine results in increased phosphorylation of MAPK3 protein] (PMID 12060798)
- Melatonin inhibits the reaction [Amphetamine results in increased expression of NOS2 mRNA] (PMID 18524487)
- S-methylisothiopseudouronium inhibits the reaction [Amphetamine results in increased expression of NOS2 mRNA] (PMID 18524487)
- Haloperidol promotes the reaction [Amphetamine results in decreased expression of NPY protein] (PMID 15985714)
- NPY protein affects the susceptibility to Amphetamine (PMID 16101753)
- NPY protein results in increased susceptibility to Amphetamine (PMID 12005258)
- PRKCA protein promotes the reaction [Amphetamine results in decreased expression of NPY mRNA] (PMID 16101753)
- S-ethyl glutathione inhibits the reaction [Amphetamine results in decreased expression of NPY mRNA] (PMID 25825358)
- S-ethyl glutathione inhibits the reaction [Amphetamine results in decreased expression of NPY protein] (PMID 25825358)
- Amphetamine promotes the reaction [Ibotenic Acid results in decreased expression of NR4A1 mRNA] (PMID 14622910)
- Lithium inhibits the reaction [Amphetamine affects the expression of NTF3 protein] (PMID 17512948)
- Valproic Acid inhibits the reaction [Amphetamine affects the expression of NTF3 protein] (PMID 17512948)
- Baclofen inhibits the reaction [Amphetamine results in increased expression of PDYN mRNA] (PMID 15033416, 15592348)
- CTAP octapeptide inhibits the reaction [Amphetamine results in increased expression of PDYN mRNA] (PMID 14521997)
- tyrosyl-tetrahydroisoquinolinecarbonyl-psi(methylamino)phenylalanyl-phenylalanine inhibits the reaction [Amphetamine results in increased expression of PDYN mRNA] (PMID 14521997)
- 3-(2-carboxypiperazin-4-yl)propyl-1-phosphonic acid inhibits the reaction [Amphetamine results in increased expression of PENK mRNA] (PMID 12850537)
- Baclofen inhibits the reaction [Amphetamine results in increased expression of PENK mRNA] (PMID 15033416, 15592348)
- Dizocilpine Maleate inhibits the reaction [Amphetamine results in increased expression of PENK mRNA] (PMID 12850537)
- FG 9041 inhibits the reaction [Amphetamine results in increased expression of PENK mRNA] (PMID 12850537)
- tyrosyl-tetrahydroisoquinolinecarbonyl-psi(methylamino)phenylalanyl-phenylalanine inhibits the reaction [Amphetamine results in increased expression of PENK mRNA] (PMID 14521997)
- PRKAR2A protein affects the susceptibility to Amphetamine (PMID 16896163)
- PRKCA protein results in increased susceptibility to Amphetamine (PMID 16101753)
- Dizocilpine Maleate promotes the reaction [Amphetamine results in increased expression of PTN mRNA] (PMID 15862925)
- Raclopride promotes the reaction [Amphetamine results in increased expression of RGS2 mRNA] (PMID 10098858)
- SCH 23390 inhibits the reaction [Amphetamine results in increased expression of RGS2 mRNA] (PMID 10098858)
- [Amphetamine co-treated with 2,3-bis(4-hydroxyphenyl)-propionitrile] results in decreased expression of RGS9 mRNA (PMID 17493623)
- [Amphetamine co-treated with Estradiol] affects the expression of RGS9 mRNA (PMID 17493623)
- [Amphetamine co-treated with Estradiol] affects the expression of RGS9 protein (PMID 17493623)
- Baclofen inhibits the reaction [Amphetamine results in increased expression of SCG2 mRNA] (PMID 15033416, 15592348)
- Amphetamine inhibits the reaction [SLC22A3 protein results in increased uptake of 1-Methyl-4-phenylpyridinium] (PMID 9830022)
- Baclofen inhibits the reaction [Amphetamine results in increased expression of TAC1 mRNA] (PMID 15033416)
- eticlopride inhibits the reaction [Amphetamine results in increased expression of TREX1 mRNA] (PMID 20298760)
- eticlopride inhibits the reaction [Amphetamine results in increased expression of TREX1 protein] (PMID 20298760)
- Mifepristone inhibits the reaction [Amphetamine results in increased expression of TREX1 mRNA] (PMID 20298760)

Effects on cell and tissue processes:
- Amphetamine results in increased apoptotic process, in Neurons, Cells, Cultured (PMID 16638611)
- Amphetamine affects chemical synaptic transmission, in Brain, Neurons (PMID 15858833)
- Amphetamine promotes the reaction [[Oxygen deficiency co-treated with Glucose deficiency] results in increased dopamine secretion], in Brain (PMID 23791835)
- Amphetamine results in increased dopamine secretion, in Corpus Striatum (PMID 22479410)
- Iron deficiency promotes the reaction [Amphetamine results in increased dopamine secretion], in Corpus Striatum (PMID 22479410)
- manganese chloride promotes the reaction [Iron deficiency promotes the reaction [Amphetamine results in increased dopamine secretion]], in Corpus Striatum (PMID 22479410)
- vanoxerine inhibits the reaction [Amphetamine promotes the reaction [[Oxygen deficiency co-treated with Glucose deficiency] results in increased dopamine secretion]], in Brain (PMID 23791835)
- Amphetamine results in decreased excitatory postsynaptic potential, in Nucleus Accumbens, Neurons, Afferent, Synapses (PMID 8774428)
- SCH 23390 inhibits the reaction [Amphetamine results in decreased excitatory postsynaptic potential], in Nucleus Accumbens, Neurons, Afferent, Synapses (PMID 8774428)
- Amphetamine results in increased histone H3-K9 dimethylation, in Corpus Striatum (PMID 18632938)
- [Amphetamine results in increased histone H3-K9 dimethylation] which binds to FOS promoter, in Corpus Striatum (PMID 18632938)
- Amphetamine results in increased histone H4 acetylation, in Corpus Striatum (PMID 18632938)
- [Amphetamine results in increased histone H4 acetylation] which binds to FOS promoter, in Corpus Striatum (PMID 18632938)
- Amphetamine results in decreased inhibitory postsynaptic potential, in Brain, Neurons (PMID 11790512)
- Sulpiride inhibits the reaction [Amphetamine results in decreased inhibitory postsynaptic potential], in Brain, Neurons (PMID 11790512)
- [Amphetamine co-treated with Rotenone] affects locomotion involved in locomotory behavior (PMID 23357119)
- Quercetin inhibits the reaction [[Amphetamine co-treated with Rotenone] affects locomotion involved in locomotory behavior] (PMID 23357119)
- Amphetamine results in increased positive regulation of urine volume (PMID 1356599)
- Amphetamine results in increased positive regulation of urine volume, in Urinary Tract (PMID 1981172)
- dapiprazole inhibits the reaction [Amphetamine results in increased positive regulation of urine volume] (PMID 1356599)
- dapiprazole inhibits the reaction [Amphetamine results in increased positive regulation of urine volume], in Urinary Tract (PMID 1981172)
- [Morphine co-treated with dapiprazole] inhibits the reaction [Amphetamine results in increased positive regulation of urine volume] (PMID 1356599)
- [Naloxone co-treated with dapiprazole] inhibits the reaction [Amphetamine results in increased positive regulation of urine volume] (PMID 1356599)
- Amphetamine results in decreased regulation of behavior (PMID 29787777)
- Amphetamine affects regulation of blood pressure, in Cardiovascular System (PMID 235613)
- Amphetamine results in increased regulation of blood pressure, in Cardiovascular System (PMID 7271574)
- Desipramine inhibits the reaction [Amphetamine affects regulation of blood pressure], in Cardiovascular System (PMID 235613)
- Amphetamine results in decreased regulation of mitochondrial membrane potential, in Neurons, Cells, Cultured (PMID 16638611)
- Amphetamine affects the reaction [Reserpine affects vasoconstriction], in Mesentery (PMID 5441791)
- Amphetamine inhibits the reaction [Bethanidine results in decreased vasoconstriction], in Mesentery (PMID 5441791)
- Amphetamine inhibits the reaction [bretylium results in decreased vasoconstriction], in Mesentery (PMID 5441791)
- Amphetamine inhibits the reaction [Guanethidine results in decreased vasoconstriction], in Mesentery (PMID 5441791)
